Reaction class: C1x-C1y:*-C6a:C2x+C2x-C2x+C2x
KEGG reaction class RC02410 (atom-type changes at the reaction centre, the different atoms and the matched atoms)

Substrate-product pairs
  3,6-Dihydronicotinic acid / 3,6-Dihydropyridine

Reactions
  3,6-Dihydronicotinic acid <=> 3,6-Dihydropyridine (R09051)

Pathways
  Tropane, piperidine and pyridine alkaloid biosynthesis (rn00960)
  Biosynthesis of secondary metabolites (rn01110)
